Glycogen catabolic process 1 (Mouse)
GO-CAM causal activity model. Organism: Mus musculus.
Sourced from: gomodel:R-HSA-70221
Gene products: Agl, Pgm1, Pgm2, Phkg2, Pygl

Activities in causal order:
1. phosphorylase kinase activity, enabled by Phkg2 [mutant phenotype: PMID 28725458, PMID 34083142]
   occurs in: cytosol
   part of: glycogen catabolic process [PMID 34083142]
   directly positively regulates (+) step 2 (Pygl glycogen phosphorylase activity)

2. glycogen phosphorylase activity, enabled by Pygl [direct assay: PMID 34673295]
   occurs in: cytosol
   part of: glycogen catabolic process [PMID 31701076]
   provides input for step 3 (Agl 4-alpha-glucanotransferase activity); step 7 (Pgm1 phosphoglucomutase activity); step 6 (Pgm2 phosphoglucomutase activity)

3. 4-alpha-glucanotransferase activity, enabled by Agl [mutant phenotype: PMID 24613482]
   occurs in: cytosol [PMID 24613482]
   part of: glycogen catabolic process [PMID 24613482, PMID 25092169]
   provides input for step 4 (Agl amylo-alpha-1,6-glucosidase activity)

4. amylo-alpha-1,6-glucosidase activity, enabled by Agl [mutant phenotype: PMID 24613482, PMID 25092169]
   occurs in: cytosol [PMID 24613482]
   part of: glycogen catabolic process [PMID 24613482, PMID 25092169]
   provides input for step 5 (Pygl glycogen phosphorylase activity)

5. glycogen phosphorylase activity, enabled by Pygl [direct assay: PMID 34673295]
   occurs in: cytosol
   part of: glycogen catabolic process [PMID 31701076]
   provides input for step 7 (Pgm1 phosphoglucomutase activity); step 6 (Pgm2 phosphoglucomutase activity)

6. phosphoglucomutase activity, enabled by Pgm2 [direct assay: PMID 4646763]
   occurs in: cytosol
   output: alpha-D-glucose 6-phosphate(2-) [PMID 4646763]
   part of: glycogen catabolic process [PMID 927504]

7. phosphoglucomutase activity, enabled by Pgm1 [direct assay: PMID 4646763]
   occurs in: cytosol
   output: alpha-D-glucose 6-phosphate(2-) [PMID 4646763]
   part of: glycogen catabolic process [PMID 28882528]